HSPA5: innate immunity interactions
Curated in InnateDB. Organism: Homo sapiens.

- ADRB2 physically associates with HSPA5 (physical association). coimmunoprecipitation, epithelial cell, embryonic kidney cell line, PMID 23798571